N-acetylneuraminate(in) + H(+)(in) = N-acetylneuraminate(out) + H(+)(out)
Rhea reaction RHEA:28987

Left side:
- N-acetylneuraminate (inside): CHEBI:35418; formula C11H18NO9, charge -1; SMILES CC(=O)N[C@H]1[C@H]([C@H](O)[C@H](O)CO)OC(O)(C(=O)[O-])C[C@@H]1O
- H(+) [hydron] (inside): CHEBI:15378; formula H, charge 1; SMILES [H+]
Right side:
- N-acetylneuraminate (outside): CHEBI:35418; formula C11H18NO9, charge -1; SMILES CC(=O)N[C@H]1[C@H]([C@H](O)[C@H](O)CO)OC(O)(C(=O)[O-])C[C@@H]1O
- H(+) [hydron] (outside): CHEBI:15378; formula H, charge 1; SMILES [H+]
Reaction SMILES (left to right): [H][C@@]1([C@H](O)[C@H](O)CO)OC(O)(C(=O)[O-])C[C@H](O)[C@H]1NC(C)=O.[H+]>>[H][C@@]1([C@H](O)[C@H](O)CO)OC(O)(C(=O)[O-])C[C@H](O)[C@H]1NC(C)=O.[H+]
Status: approved, transport across a membrane, chemically balanced.
Gene Ontology function: GO:0015538 sialic acid:proton symporter activity
Cross-references: Reactome R-HSA-428585.5; EcoCyc TRANS-RXN-25; MetaCyc TRANS-RXN-25

Enzymes curated in Swiss-Prot (51 proteins, 50 organisms):
- Escherichia coli (strain K12): nanT, Sialic acid transporter NanT (P41036; experimental; PMID:22167185, PMID:23848303)
- Homo sapiens (Human): SLC17A5, Sialin (Q9NRA2; physiological direction right-to-left; experimental; PMID:15510212, PMID:21781115, PMID:22778404, PMID:23889254)
- Mus musculus (Mouse): Slc17a5, Sialin (Q8BN82; physiological direction right-to-left; experimental; PMID:18695252)
- Rattus norvegicus (Rat): Slc17a5, Sialin (Q5Q0U0; physiological direction right-to-left; experimental; PMID:15516337, PMID:20424173)
- Citrobacter koseri (strain ATCC BAA-895 / CDC 4225-83 / SGSC4696): nanT, Sialic acid transporter NanT (A8AQB4; by sequence model)
- Cronobacter sakazakii (strain ATCC BAA-894) (Enterobacter sakazakii): nanT, Sialic acid transporter NanT (A7MJD1; by sequence model)
- Escherichia coli (strain 55989 / EAEC): nanT, Sialic acid transporter NanT (B7LHS8; by sequence model)
- Escherichia coli (strain ATCC 8739 / DSM 1576 / NBRC 3972 / NCIMB 8545 / WDCM 00012 / Crooks): nanT, Sialic acid transporter NanT (B1IQQ5; by sequence model)
- Escherichia coli (strain K12 / DH10B): nanT, Sialic acid transporter NanT (B1XHJ7; by sequence model)
- Escherichia coli (strain K12 / MC4100 / BW2952): nanT, Sialic acid transporter NanT (C4ZSW2; by sequence model)
- Escherichia coli (strain SE11): nanT, Sialic acid transporter NanT (B6I1U2; by sequence model)
- Escherichia coli (strain SMS-3-5 / SECEC): nanT, Sialic acid transporter NanT (B1LGI9; by sequence model)
- Escherichia coli O127:H6 (strain E2348/69 / EPEC): nanT, Sialic acid transporter NanT (B7UJV7; by sequence model)
- Escherichia coli O139:H28 (strain E24377A / ETEC): nanT, Sialic acid transporter NanT (A7ZSB7; by sequence model)
- Escherichia coli O157:H7: nanT, Sialic acid transporter NanT (Q8X9G8; by sequence model)
- Escherichia coli O157:H7 (strain EC4115 / EHEC): nanT, Sialic acid transporter NanT (B5YSV1; by sequence model)
- Escherichia coli O45:K1 (strain S88 / ExPEC): nanT, Sialic acid transporter NanT (B7MBY6; by sequence model)
- Escherichia coli O6:H1 (strain CFT073 / ATCC 700928 / UPEC): nanT1, Sialic acid transporter NanT 1 (Q8FD59; by sequence model); nanT2, Sialic acid transporter NanT 2 (Q8FDU9; by sequence model)
- Escherichia coli O6:K15:H31 (strain 536 / UPEC): nanT, Sialic acid transporter NanT (Q0TCP2; by sequence model)
- Escherichia coli O7:K1 (strain IAI39 / ExPEC): nanT, Sialic acid transporter NanT (B7NKT5; by sequence model)
- Escherichia coli O8 (strain IAI1): nanT, Sialic acid transporter NanT (B7M0T6; by sequence model)
- Escherichia coli O9:H4 (strain HS): nanT, Sialic acid transporter NanT (A8A534; by sequence model)
- Escherichia fergusonii (strain ATCC 35469 / DSM 13698 / CCUG 18766 / IAM 14443 / JCM 21226 / LMG 7866 / NBRC 102419 / NCTC 12128 / CDC 0568-73): nanT, Sialic acid transporter NanT (B7LRJ2; by sequence model)
- Ovis aries (Sheep): SLC17A5, Sialin (Q9MZD1; physiological direction right-to-left; by similarity)
- Salmonella agona (strain SL483): nanT, Sialic acid transporter NanT (B5F7J8; by sequence model)
- Salmonella arizonae (strain ATCC BAA-731 / CDC346-86 / RSK2980): nanT, Sialic acid transporter NanT (A9MNY7; by sequence model)
- Salmonella choleraesuis (strain SC-B67): nanT, Sialic acid transporter NanT (Q57JD0; by sequence model)
- Salmonella dublin (strain CT_02021853): nanT, Sialic acid transporter NanT (B5FIR7; by sequence model)
- Salmonella enteritidis PT4 (strain P125109): nanT, Sialic acid transporter NanT (B5R0L1; by sequence model)
- Salmonella gallinarum (strain 287/91 / NCTC 13346): nanT, Sialic acid transporter NanT (B5RET6; by sequence model)
- Salmonella heidelberg (strain SL476): nanT, Sialic acid transporter NanT (B4TJR2; by sequence model)
- Salmonella newport (strain SL254): nanT, Sialic acid transporter NanT (B4T749; by sequence model)
- Salmonella paratyphi A (strain AKU_12601): nanT, Sialic acid transporter NanT (B5BGP4; by sequence model)
- Salmonella paratyphi A (strain ATCC 9150 / SARB42): nanT, Sialic acid transporter NanT (Q5PLF0; by sequence model)
- Salmonella paratyphi B (strain ATCC BAA-1250 / SPB7): nanT, Sialic acid transporter NanT (A9N832; by sequence model)
- Salmonella paratyphi C (strain RKS4594): nanT, Sialic acid transporter NanT (C0PZN3; by sequence model)
- Salmonella schwarzengrund (strain CVM19633): nanT, Sialic acid transporter NanT (B4TWI9; by sequence model)
- Salmonella typhi: nanT, Sialic acid transporter NanT (P0A2G6; by sequence model)
- Salmonella typhimurium (strain LT2 / SGSC1412 / ATCC 700720): nanT, Sialic acid transporter NanT (P0A2G5; by sequence model)
- Shigella boydii serotype 18 (strain CDC 3083-94 / BS512): nanT, Sialic acid transporter NanT (B2U1W0; by sequence model)
- Shigella flexneri: nanT, Sialic acid transporter NanT (P59699; by sequence model)
- Shigella flexneri serotype 5b (strain 8401): nanT, Sialic acid transporter NanT (Q0T066; by sequence model)
- Yersinia pestis: nanT, Sialic acid transporter NanT (Q8ZCH3; by sequence model)
- Yersinia pestis (strain Pestoides F): nanT, Sialic acid transporter NanT (A4TMJ0; by sequence model)
- Yersinia pestis bv. Antiqua (strain Angola): nanT, Sialic acid transporter NanT (A9QZJ2; by sequence model)
- Yersinia pestis bv. Antiqua (strain Antiqua): nanT, Sialic acid transporter NanT (Q1C5V2; by sequence model)
- Yersinia pseudotuberculosis serotype I (strain IP32953): nanT, Sialic acid transporter NanT (Q668K2; by sequence model)
- Yersinia pseudotuberculosis serotype IB (strain PB1/+): nanT, Sialic acid transporter NanT (B2K942; by sequence model)
- Yersinia pseudotuberculosis serotype O:1b (strain IP 31758): nanT, Sialic acid transporter NanT (A7FG99; by sequence model)
- Yersinia pseudotuberculosis serotype O:3 (strain YPIII): nanT, Sialic acid transporter NanT (B1JFW5; by sequence model)

Literature: PMID:2010546, PMID:2768261, PMID:21781115
